MNXR184601: reaction in the MetaNetX namespace

Reaction: hn (MNXM162292) + a dimer of adjacent thymidines in DNA (MNXM744150) = two adjacent thymidines in DNA (MNXM22076)
Not balanced or not checked.
Compounds:
- hn (MNXM162292; keggC:C00205)
- a dimer of adjacent thymidines in DNA (MNXM744150; seedM:cpd34664), C20H24N4O18P3*2, charge -3, SMILES [*]OP(=O)([O-])OC[C@H]1O[C@@H]2C[C@@H]1OP(=O)([O-])OC[C@H]1O[C@H](C[C@@H]1OP(=O)([O-])O[*])N1C(=O)NC(=O)[C@]3(C)[C@H]1[C@@H]1N2C(=O)NC(=O)[C@@]13C
- two adjacent thymidines in DNA (MNXM22076; metacycM:CPD-11643), C20H24N4O18P3*2, charge -3, SMILES [*]OP(=O)([O-])OC[C@H]1O[C@@H](N2C=C(C)C(=O)NC2=O)C[C@@H]1OP(=O)([O-])OC[C@H]1O[C@@H](N2C=C(C)C(=O)NC2=O)C[C@@H]1OP(=O)([O-])O[*]

The same reaction in each source database:
- ModelSEED rxn42424: hn + a dimer of adjacent thymidines in DNA = thymidylyl-(3'-5')-thymidylate (in DNA)
